The potential pathways and mechanisms of genes associated with wrinkling and sagging-related phenotypes
Genetic determinants of skin ageing: a systematic review and meta-analysis of genome-wide association studies and candidate genes. Chloe Wong, et al. J Physiol Anthropol. 2025;44(NA). PMC11806588, F3

Summary of the potential pathways and mechanisms of genes associated with wrinkling and sagging-related phenotypes. (i) BCAR3 and (ii) MYO16 promote actin polymerisation through distinct signalling pathways, leading to collagen production—a key factor in wrinkle reduction; (iii) PRDM16 inhibits the TGF-β signalling pathway, which activates collagen synthesis, leading to reduced wrinkling and sagging; (iv) RORA modulates pineal gland function, promoting melatonin production, which reduces reactive oxygen species and contributes to wrinkle reduction; and (v) SPTLC1 is involved in sphingolipid metabolism, generating a metabolite that stimulate collagen synthesis

Automatic matches of the figure's words to Homo sapiens gene names (unchecked): PRDM16, SPTLC1, RORA, BCAR3, CLOCK
